EC 3.4.17.16: membrane Pro-Xaa carboxypeptidase (BRENDA)
Reaction: Release of a C-terminal residue other than proline, by preferential cleavage of a prolyl bond
Class: Hydrolases > Acting on peptide bonds (peptidases) > Metallocarboxypeptidases
Synonyms: Carboxypeptidase P, CPP, exo-type carboxypeptidase P, membrane Pro-Xaa carboxypeptidase, Microsomal carboxypeptidase, PRCP, prolyl-carboxypeptidase, prolylcarboxypeptidase

Protein in Sus scrofa: studied in [Dehm 1970, Hedeager-Sorensen 1985, Booth 1979]
Substrates and products in Sus scrofa: Benzyloxycarbonyl-Gly-Pro-Ala + H2O -> Benzyloxycarbonyl-Gly-Pro- + Ala [Dehm 1970]; Benzyloxycarbonyl-Gly-Pro-Gly-Gly-Pro-Ala + H2O -> Benzyloxycarbonyl-Gly-Pro-Gly-Gly-Pro + Ala [Dehm 1970]; Benzyloxycarbonyl-Leu-Gly-Pro-Ala + H2O -> Benzyloxycarbonyl-Leu-Gly-Pro + Ala [Dehm 1970]; Benzyloxycarbonyl-Pro-Ala + H2O -> Benzyloxycarbonyl-Pro + Ala [Dehm 1970, Hedeager-Sorensen 1985]; Benzyloxycarbonyl-Pro-Gly + H2O -> Benzyloxycarbonyl-Pro + Gly [Dehm 1970]; peptides free of proline are also cleaved, but normally at a rather low rate [Dehm 1970]; Ala-Ala-Ala-Ala + H2O -> Ala-Ala-Ala + Ala [Hedeager-Sorensen 1985]; Benzyloxycarbonyl-Ala-Phe + H2O -> Benzyloxycarbonyl-Ala + Phe [Hedeager-Sorensen 1985]; Benzyloxycarbonyl-Pro-Met + H2O -> Benzyloxycarbonyl-Pro + Met [Hedeager-Sorensen 1985]; Benzyloxycarbonyl-Pro-Phe + H2O -> Benzyloxycarbonyl-Pro + Phe [Hedeager-Sorensen 1985]; Val-Ala-Ala-Phe + H2O -> Val-Ala-Ala + Phe [Hedeager-Sorensen 1985]
Metals and ions in Sus scrofa: Mn2+ (activates) [Dehm 1970]; Mn2+ (MnCl2, 1 mM, is necessary for maximal activity) [Hedeager-Sorensen 1985]; Zn (each of the two subunits contains one Zn atom, ZnSO4, 0.5 mM, limited activation in absence of MnCl2, strong inhibition above 0.5 mM) [Hedeager-Sorensen 1985]
Inhibitors (-) in Sus scrofa: 1,10-phenanthroline [Hedeager-Sorensen 1985]; EDTA [Hedeager-Sorensen 1985]; Zn2+ (0.5 mM activates, inhibition above) [Hedeager-Sorensen 1985]
KM in Sus scrofa: 4.1 mM for Benzyloxycarbonyl-Pro-Met [Hedeager-Sorensen 1985]
kcat in Sus scrofa: 20.5 s-1 for Benzyloxycarbonyl-Pro-Met [Hedeager-Sorensen 1985]
Localisation in Sus scrofa: microsome [Dehm 1970]; microvillus [Dehm 1970, Booth 1979]
Source tissue in Sus scrofa: kidney [Dehm 1970, Hedeager-Sorensen 1985, Booth 1979]
Post-translational modification in Sus scrofa: glycoprotein (0.332 mg carbohydrate per mg of protein including 23% mannose, 29% galactose, 30% N-acetylglucosamine, 7% glucose and 11% uncharacterized sugar) [Dehm 1970]
Subunits in Sus scrofa: dimer (2 * 135000, pig, SDS-PAGE) [Hedeager-Sorensen 1985]
Molecular weight in Sus scrofa: 240000 Da (pig, gel filtration) [Dehm 1970]; 135000 Da (2 * 135000, pig, SDS-PAGE) [Hedeager-Sorensen 1985]
pH optimum in Sus scrofa: 7.8 (in presence of 1 mM MnCl2) [Dehm 1970]
Storage in Sus scrofa: -20°C, unstable [Hedeager-Sorensen 1985]

Protein in Penicillium janthinellum: studied in [Furusawa 2008a, Huang 2007, Furusawa 2008b]
Substrates and products in Penicillium janthinellum: Myoglobin + H2O -> ? [Furusawa 2008a, Furusawa 2008b]; hirudin variant 3 + H2O -> ? (HPLC-ESI-ITMS is used as atool to confirm the C-terminal sequence of HV3, the degradation of the C-terminal of HV3 is studied using carboxypeptidase P und Y) [Huang 2007]
KM in Penicillium janthinellum: 0.1 mM for myoglobin (Michaelis-Menten kinetics in the bulk solution) [Furusawa 2008a, Furusawa 2008b]; 0.13 mM for myoglobin (transient kinetics CPP on the QCM) [Furusawa 2008a, Furusawa 2008b]
kcat in Penicillium janthinellum: 0.3 s-1 for myoglobin (Michaelis-Menten kinetics in the bulk solution) [Furusawa 2008a, Furusawa 2008b]; 1.1 s-1 for myoglobin (transient kinetics CPP on the QCM) [Furusawa 2008a, Furusawa 2008b]
Localisation in Penicillium janthinellum: lysosome [Furusawa 2008a, Furusawa 2008b]
Molecular weight in Penicillium janthinellum: 51000 Da [Furusawa 2008a, Furusawa 2008b]
pH optimum in Penicillium janthinellum: 3.7 (enzyme reaction on the QCM plate) [Furusawa 2008a, Furusawa 2008b]; 3.7 (hydrolysis of myoglobin in bulk solution) [Furusawa 2008a, Furusawa 2008b]
pH range in Penicillium janthinellum: 2-6 (enzyme reaction on the QCM plate) [Furusawa 2008a]; 2.5-5 (hydrolysis of myoglobin in bulk solution) [Furusawa 2008a]
Temperature optimum in Penicillium janthinellum: 25 °C (enzyme reaction on the QCM plate) [Furusawa 2008a, Furusawa 2008b]; 25 °C (hydrolysis of myoglobin in bulk solution) [Furusawa 2008a, Furusawa 2008b]
Names used in Penicillium janthinellum: Carboxypeptidase P [Furusawa 2008a, Huang 2007, Furusawa 2008b]; CPP [Furusawa 2008a, Huang 2007, Furusawa 2008b]; exo-type carboxypeptidase P [Furusawa 2008a, Furusawa 2008b]; membrane Pro-Xaa carboxypeptidase [Furusawa 2008a, Huang 2007, Furusawa 2008b]

Protein in Homo sapiens: studied in [Perkins 2008, Ward 2007]
Substrates and products in Homo sapiens: prekallikrein + H2O -> ? (the potential PRCP cleavage site on prekallikrein is identified based on molecular modelling) [Perkins 2008]
Activators (+) in Homo sapiens: dexamethasone (up-regulation the gene expression subsequent to 48 h treatment of SH-SY5Y cells with 30 nM dexamethasone plus 1 nM [D-Ala2, N-Me-Phe4, Gly5-ol]-enkephalin acetate) [Ward 2007]; [D-Ala2, N-Me-Phe4, Gly5-ol]-enkephalin acetate (up-regulation the gene expression subsequent to 48 h treatment of SH-SY5Y cells with 30 nM dexamethasone plus 1 nM [D-Ala2, N-Me-Phe4, Gly5-ol]-enkephalin acetate) [Ward 2007]
Source tissue in Homo sapiens: endothelial cell [Perkins 2008]; SH-SY5Y cell (neuroblastoma cell) [Ward 2007]
Application in Homo sapiens: medicine (results from the study could provide new therapeutic opportunity for the treatment of infection) [Perkins 2008]
Names used in Homo sapiens: PRCP [Perkins 2008, Ward 2007]; prolylcarboxypeptidase [Perkins 2008]; membrane Pro-Xaa carboxypeptidase [Ward 2007]; prolyl-carboxypeptidase [Ward 2007]

References:
[Dehm 1970] Dehm, P.; Nordwig, A. The cleavage of prolyl peptides by kidney peptidases. Isolation of a microsomal carboxypeptidase from swine kidney (1970), Eur. J. Biochem., 17, 372-377.
[Hedeager-Sorensen 1985] Hedeager-Sorensen, S.; Kenny, A.J. Proteins of the kidney microvillar membrane. Purification and properties of carboxypeptidase P from pig kidneys (1985), Biochem. J., 229, 251-257.
[Booth 1979] Booth, A.G.; Hubbard, L.M.L.; Kenny, A.J. Proteins of the kidney microvillar membrane. Immunoelectrophoretic analysis of the membrane hydrolases: identification and resolution of the detergent- and proteinase-solubilized forms (1979), Biochem. J., 179, 397-405.
[Furusawa 2008a] Furusawa, H.; Takano, H.; Okahata, Y. Transient kinetic studies of pH-dependent hydrolyses by exo-type carboxypeptidase P on a 27-MHz quartz crystal microbalance (2008), Anal. Chem., 80, 1005-1011.
[Perkins 2008] Perkins, R.; Ngo, M.D.; Mahdi, F.; Shariat-Madar, Z. Identification of lipopolysaccharide binding site on high molecular weight kininogen (2008), Biochem. Biophys. Res. Commun., 366, 938-943.
[Ward 2007] Ward, G.R.; Franklin, S.O.; Gerald, T.M.; Dempsey, K.T.; Clodfelter, D.E.; Krissinger, D.J.; Patel, K.M.; Vrana, K.E.; Howlett, A.C. Glucocorticoids plus opioids up-regulate genes that influence neuronal function (2007), Cell. Mol. Neurobiol., 27, 651-660.
[Huang 2007] Huang, X.D.; Tong, W.W.; Fan, X.L.; Li, Z.H. Application of HPLC-ESI-ITMS in the quality control of carboxyterminal sequence confirmation for the recombinant DNA product Hirudin Variant 3 (2007), J. Pharm. Biomed. Anal., 43, 533-539.
[Furusawa 2008b] Furusawa, H.; Takano, H.; Okahata, Y. Transient kinetic studies of protein hydrolyses by endo- and exo-proteases on a 27 MHz quartz-crystal microbalance (2008), Org. Biomol. Chem., 6, 727-731.